Caption: Schematics illustrating key features of SHP2 regulation and function.(A) SHP2 switches from a closed (inactive) to an “open” active form upon binding to specific phosphotyrosyl peptide motifs in RTKs/scaffold proteins.(B) Role of SHP2 in growth factor/cytokine-dependent RAS/ERK pathway activation (left) and in mediating the inhibitory function of PD-1 (and other immune-inhibitory receptors) on TCR signaling (right).(C, D) Effects of active site-targeting inhibitor (C) or SHP09 (D) on SHP2.
Paper: Sticking It to Cancer With Molecular Glue For SHP2. Hao Ran, et al. Cancer Cell. ;30(2):194-196. PMC5558882, F1
Pathway figure: Sticking It to Cancer With Molecular Glue For SHP2
